Organism: Campylobacter jejuni subsp. doylei (strain ATCC BAA-1458 / RM4099 / 269.97)

Sub-pathway: UDP from UMP (UMPK route)
Step 1 of 1: Uridylate kinase, gene pyrH (JJD26997_0451), UniProt A7H2A6, EC 2.7.4.22
  UMP + ATP = UDP + ADP [RHEA:24400]
  Regulation: Allosterically activated by GTP. Inhibited by UTP.
  Location: Cytoplasm
  Evidence for the pathway: by sequence model

Sub-pathway: CTP from UDP
Step 2 of 2: CTP synthase, gene pyrG (JJD26997_0029), UniProt A7H1B7, EC 6.3.4.2
  UTP + L-glutamine + ATP + H2O = CTP + L-glutamate + ADP + phosphate + 2 H(+) [RHEA:26426]
  L-glutamine + H2O = L-glutamate + NH4(+) [RHEA:15889]
  UTP + NH4(+) + ATP = CTP + ADP + phosphate + 2 H(+) [RHEA:16597]
  Regulation: Allosterically activated by GTP, when glutamine is the substrate; GTP has no effect on the reaction when ammonia is the substrate. The allosteric effector GTP functions by stabilizing the protein conformation that binds the tetrahedral intermediate(s) formed during glutamine hydrolysis. Inhibited by the product CTP, via allosteric rather than competitive inhibition.
  Evidence for the pathway: by sequence model

Pathway: CTP biosynthesis via de novo pathway (pyrimidine metabolism) in Campylobacter jejuni subsp. doylei (strain ATCC BAA-1458 / RM4099 / 269.97).
